# C-type lectin domain family 3 member A
KEGG ortholog K17519
Symbol: CLEC3A

## Functional classification
KEGG Orthology (KO) > Brite Hierarchies > Protein families: signaling and cellular processes > Lectins
Lectins > C-Type lectins > Others

## Genes in model organisms
Homo sapiens (human): CLEC3A
Mus musculus (house mouse): Clec3a
Rattus norvegicus (rat): Clec3a
Danio rerio (zebrafish): clec3a

## References
Tsunezumi J et al. Matrilysin (MMP-7) cleaves C-type lectin domain family 3 member A (CLEC3A) on tumor cell surface and modulates its cell adhesion activity. J Cell Biochem 106:693-702 (2009) doi:10.1002/jcb.22062
